VPS72 (Homo sapiens): relations recorded in Comparative Toxicogenomics Database
Pathway Commons computed the links between genes from records about chemicals. Many just mean that two genes share a chemical or a treatment in the cited papers.

VPS72 has its expression controlled by PPARA [PMID 19710929].
VPS72 is affected by (-)-demecolcine [PMID 23649840]; 2,3,7,8-tetrachlorodibenzodioxine [PMID 11489354]; Arsenic [PMID 25304211]; FR900359 [PMID 37730182]; N(alpha)-methyl-L-tryptophan [PMID 31054353]; Selenium [PMID 19244175]; Vincristine [PMID 23649840]; Vitamin E [PMID 19244175]; antimycin A [PMID 33512557]; benzo[a]pyrene [PMID 27901495]; cadmium dichloride [PMID 12160620]; copper(II) sulfate [PMID 19549813]; cyclosporin A [PMID 25562108]; doxorubicin [PMID 29803840]; ethanol [PMID 29432896]; fenpyroximate [PMID 33512557]; hydrogen peroxide [PMID 20044591]; isobutanol [PMID 29432896]; nickel atom [PMID 23195993]; picoxystrobin [PMID 33512557]; pirinixic acid [PMID 19710929]; rotenone [PMID 33512557]; trichostatin A [PMID 28542535]; valproic acid [PMID 23179753, 25979313].